# Map3k3
Organism: Mus musculus
Protein name: Mitogen-activated protein kinase kinase kinase 3

Ligands in cell-cell communication lists:
Vwf (von Willebrand factor): listed by Ding 2016